# L-saccharopine:oxygen oxidoreductase (L-glutamate forming)
KEGG reaction R09495

[Equation]
N6-(L-1,3-Dicarboxypropyl)-L-lysine + H2O + Oxygen <=> L-2-Aminoadipate 6-semialdehyde + L-Glutamate + Hydrogen peroxide

[Compounds]
- H2O (C00001, H2O)
- Oxygen (C00007, O2)
- L-Glutamate (C00025, C5H9NO4)
- Hydrogen peroxide (C00027, H2O2)
- N6-(L-1,3-Dicarboxypropyl)-L-lysine (C00449, C11H20N2O6)
- L-2-Aminoadipate 6-semialdehyde (C04076, C6H11NO3)

[Substrate-product pairs]
- L-Glutamate / N6-(L-1,3-Dicarboxypropyl)-L-lysine (RC00215)
- N6-(L-1,3-Dicarboxypropyl)-L-lysine / L-2-Aminoadipate 6-semialdehyde (RC00225)
- Oxygen / Hydrogen peroxide (RC02755)

[Enzymes]
- L-saccharopine oxidase (EC 1.5.3.18)

[Cross-references]
- RHEA: 28213
